Reaction: protoanemonin lactonohydrolase
KEGG reaction R05510

[Equation]
Protoanemonin + H2O <=> cis-Acetylacrylate

[Compounds]
H2O (C00001, H2O)
Protoanemonin (C07090, C5H4O2)
cis-Acetylacrylate (C07091, C5H6O3)

[Substrate-product pairs]
Protoanemonin / cis-Acetylacrylate (RC02674)

[Pathways]
Chlorocyclohexane and chlorobenzene degradation (map00361)
Microbial metabolism in diverse environments (map01120)

[Enzymes]
carboxymethylenebutenolidase (EC 3.1.1.45)

[Orthologs]
carboxymethylenebutenolidase (clcD, K01061): human CMBL; budding yeast YDL086W; Arabidopsis AT2G32520; E. coli ysgA
